Enzyme: 2-enoate reductase
EC 1.3.1.31
Class: Oxidoreductases > Acting on the CH-CH group of donors > With NAD+ or NADP+ as acceptor
Systematic name: butanoate:NAD+ Delta2-oxidoreductase
Also called: enoate reductase

Reaction:
* butanoate + NAD+ = but-2-enoate + NADH + H+

Reactions in KEGG:
* Phenylpropanoate + NAD+ <=> trans-Cinnamate + NADH + H+ (R02252)
* Butanoic acid + NAD+ <=> 2-Butenoate + NADH + H+ (R01689)

Substrates:
* butanoate; NAD+

Products:
* but-2-enoate; NADH; H+

Pathways:
* Phenylalanine metabolism (map00360)
* Metabolic pathways (map01100)
* Microbial metabolism in diverse environments (map01120)

Comment:
* An iron-sulfur-flavoprotein (FAD). Acts (in the reverse direction) on a wide range of alkyl and aryl alphabeta-unsaturated carboxylate ions; but-2-enoate was the best substrate tested.

Orthologs:
* 2-enoate reductase (enr, K10797)

History:
* EC 1.3.1.31 created 1982

References:
* Tischer W et al. Purification and some properties of a hitherto-unknown enzyme reducing the carbon-carbon double bond of alpha, beta-unsaturated carboxylate anions. Eur J Biochem 97:103-12 (1979) PMID:477658
